Pathway: lipoprotein biosynthesis (diacylglyceryl transfer)
Organism: Proteus mirabilis (strain HI4320)

Class: Protein modification

Member: Phosphatidylglycerol--prolipoprotein diacylglyceryl transferase, gene lgt (PMI2319), UniProt B4F2G7, EC 2.5.1.145
  L-cysteinyl-[prolipoprotein] + a 1,2-diacyl-sn-glycero-3-phospho-(1'-sn-glycerol) = an S-1,2-diacyl-sn-glyceryl-L-cysteinyl-[prolipoprotein] + sn-glycerol 1-phosphate + H(+) [RHEA:56712]
  Location: Cell inner membrane; Multi-pass membrane protein
  Function: Catalyzes the transfer of the diacylglyceryl group from phosphatidylglycerol to the sulfhydryl group of the N-terminal cysteine of a prolipoprotein, the first step in the formation of mature lipoproteins.
  Evidence for the pathway: by sequence model
